SMURF1: pathway-derived functional interactions
Reactome functional interaction network. Organism: Homo sapiens.

SMURF1 acts on [activation, same complex, shared input] SMAD7.
SMURF1 acts on [activation] HDAC1.
SMURF1 acts on [catalysis, same complex, same reaction, shared input] SMAD1.
SMURF1 acts on [catalysis, same complex, shared input] RPS27A, SMAD5, UBA52, UBB, UBC.
SMURF1 acts on [catalysis] PRICKLE1, RUNX3, SMAD9.
SMURF1 inhibits (-) [inhibition] SMAD4.
SMURF1 inhibits (-) and is acted on by [activation, inhibition] NUP214.
SMURF1 is acted on by [activation] SHH.
SMURF1 is functionally linked, without direction, to [same complex, shared input] ACVR2A, ACVR2B, ARHGEF18, BMP2, BMP4, BMP7, BMPR1A, BMPR1B, BMPR2, CAV1, CGN, DVL2, F11R, HJV, OCLN, PARD3, PARD6A, PRKCZ, PTCH1, RGMA, RGMB, RHOA, RUNX2, TGFB1, TGFBR1, TGFBR2, XPO1.
SMURF1 is functionally linked, without direction, to [same complex] SMAD6.
SMURF1 is functionally linked, without direction, to [shared input] PML, SMAD2, SMAD3, ZFYVE9.
SMURF1 is inhibited by (-) [inhibition] EP300, FKBP1A.